Organism: Homo sapiens

Complexes listed under this subunit:
1. [this subunit] x2 [PDB; PDB:6wjz, PDB:9cvb, PDB:5byd, PDB:5byf, PDB:6wk0, PDB:9cwu, PDB:2fv7, PDB:5bye]

Subunit: RBKS